Reaction: GMP + dATP = GDP + dADP
Mass and charge balanced.

The same reaction in each source database:
- BiGG: DADP C10H12N5O9P2 + GDP C10H12N5O11P2 = DATP C10H12N5O12P3 + GMP C10H12N5O8P
- ModelSEED: H+ + dATP + GMP = GDP + dADP
- VMH: dATP + GMP => GDP + dADP

Names: Guanylate kinase GMPdATP; Guanylate kinase; GUK1_3; guanylate kinase (GMP:dATP); guanylate kinase
EC numbers: 2.7.4.8 (guanylate kinase)
Source identifiers: BiGG GK2, ModelSEED rxn09562, VMH GK2
MetaNetX MNXR188121
